Regulon: HutC regulon
Species: Shewanella frigidimarina NCIMB 400
Database: RegPrecise 3
Biological process: Histidine utilization
Effector: cis-Urocanic acid
Regulator family: GntR/Others
Regulator locus tag: Sfri_3954
Regulog: HutC - Shewanellaceae
Regulator type: Transcription factor
Regulation mode: repressor
Size: 4 genes in 2 operons
Method: comparative genomics reconstruction; positions are relative to the first gene's start codon

Regulated operons:
Operon hutI
  Sites: TACCTTGTATATACAAGTTA at -70 (score 5.9); ATACAAGTTAAAACAAGTAT at -60 (score 3.9)
  hutI (Sfri_3955): Imidazolonepropionase (EC 3.5.2.7)
Operon hutC-hutU-hutH
  Sites: ATACTTGTTTTAACTTGTAT at -57 (score 4.6); TAACTTGTATATACAAGGTA at -47 (score 5.8)
  hutC (Sfri_3954): Histidine utilization repressor, GntR family
  hutU (Sfri_3953): Urocanate hydratase (EC 4.2.1.49)
  hutH (Sfri_3952): Histidine ammonia-lyase (EC 4.3.1.3)
